Organism: Saccharomyces cerevisiae S288C

Components:
BUR6 (Negative cofactor 2 complex subunit alpha, UniProt P40096)
NCB2 (Negative cofactor 2 complex subunit beta, UniProt Q92317)

Evidence: physical interaction evidence used in manual assertion (ECO:0000353); intact:EBI-1112029

Complex: Negative cofactor 2 transcriptional regulator complex
Complex Portal accession: CPX-1662
Also called: NC2 complex; Negative cofactor complex 2

Represses RNA polymerase II transcription through binding to SPT15/TBP and thereby inhibiting the assembly of the preinitiation complex. The NC2 complex may also mediate transcriptional activation from TATA-driven promoters through association with SPT15/TBP and may form a larger, DNA-dependent, assembly with the Mot1-TBP complex (CPX-1141).

Gene Ontology: RNA polymerase II core promoter sequence-specific DNA binding (GO:0000979); negative cofactor 2 complex (GO:0017054); negative regulation of transcription from RNA polymerase II promoter (GO:0000122); negative regulation of RNA polymerase II transcriptional preinitiation complex assembly (GO:0017055); nucleus (GO:0005634)